Reaction: S-adenosyl-L-homocysteine + H(+) + C33 botryococcene = S-adenosyl-L-methionine + 3,20-dimethyl-1,2,21,22-tetradehydro-2,3,20,21-tetrahydrobotryococcene
Mass and charge balanced.
Compounds:
- S-adenosyl-L-homocysteine (MNXM1102167; chebi:57856), C14H20N6O5S, charge 0, SMILES NC1=NC=NC2=C1N=CN2[C@@H]1O[C@H](CSCC[C@H]([NH3+])C(=O)[O-])[C@@H](O)[C@H]1O
- H(+) (MNXM1; mnx:PROTON), H, charge 1, SMILES [H+]
- C33 botryococcene (MNXM97457; metacycM:CPD-14289), C33H56, charge 0, SMILES C=CC(C)(/C=C/C(C)CCC(C)C(=C)CCC(C)C(=C)C)CC/C=C(\C)CCC(C)C(=C)C
- S-adenosyl-L-methionine (MNXM1363767; chebi:59789), C15H23N6O5S, charge 1, SMILES C[S+](CC[C@H]([NH3+])C(=O)[O-])C[C@H]1O[C@@H](N2C=NC3=C2N=CN=C3N)[C@H](O)[C@@H]1O
- 3,20-dimethyl-1,2,21,22-tetradehydro-2,3,20,21-tetrahydrobotryococcene (MNXM741665; chebi:70865), C32H54, charge 0, SMILES C=C[C@@](C)(/C=C/[C@H](C)CC/C=C(\C)CCC(C)C(=C)C)CC/C=C(\C)CCC(C)C(=C)C

The same reaction in each source database:
- MetaCyc: S-adenosyl-L-methionine + 3,20-dimethyl-1,2,21,22-tetradehydro-2,3,20,21-tetrahydrobotryococcene => C33 botryococcene + S-adenosyl-L-homocysteine + H+
- ModelSEED: S-Adenosyl-L-methionine + dimethylbotryococcene = S-Adenosyl-homocysteine + H+ + C33 botryococcene

Names: unknown reaction; RXN-13310.c

Source identifiers: MetaCyc RXN-13310, ModelSEED rxn23571
MetaNetX MNXR118014
